Caption: Ninth extracted sub-graph. Interface of the glycolysis (up-regulated, yellow box) and an NAD biosynthesis pathway (see text). For box colours see legend of Figure 3.
Paper: Discovering functional gene expression patterns in the metabolic network of Escherichia coli with wavelets transforms. Rainer König, et al. BMC Bioinformatics. 2006;7:119-119. PMC1434775, Figure 6
Pathway figure: Ninth extracted sub-graph
